Organism: Burkholderia ambifaria (strain ATCC BAA-244 / DSM 16087 / CCUG 44356 / LMG 19182 / AMMD) (Burkholderia cepacia (strain AMMD))

Member: Anhydro-N-acetylmuramic acid kinase, gene anmK (Bamb_0576), UniProt Q0BI88, EC 2.7.1.170
  1,6-anhydro-N-acetyl-beta-muramate + ATP + H2O = N-acetyl-D-muramate 6-phosphate + ADP + H(+) [RHEA:24952]
  Function: Catalyzes the specific phosphorylation of 1,6-anhydro-N-acetylmuramic acid (anhMurNAc) with the simultaneous cleavage of the 1,6-anhydro ring, generating MurNAc-6-P. Is required for the utilization of anhMurNAc either imported from the medium or derived from its own cell wall murein, and thus plays a role in cell wall recycling.
  Evidence for the pathway: by sequence model

Pathway: 1,6-anhydro-N-acetylmuramate degradation (amino-sugar metabolism) in Burkholderia ambifaria (strain ATCC BAA-244 / DSM 16087 / CCUG 44356 / LMG 19182 / AMMD) (Burkholderia cepacia (strain AMMD)).
